CysLTs and their receptors in brain-gut-lung axis communication
Unraveling cysteinyl leukotrienes and their receptors in inflammation through the brain-gut-lung axis. Xiao-Ru Liu, et al. Virulence. 2025 May 12;16(1). PMC12077450, F3

The role of CysLTs and their receptors in brain-gut-lung axis communication. Gut microbiota metabolites (e.g. short-chain fatty acids, bile acids) regulate systemic immunity via the gut-lung axis, with an anatomical basis rooted in the endodermal homology of the lungs and intestines. CysLTs exhibit dual roles in the gut-lung axis: in the gut, they enhance anti-helminth immunity by activating the tuft cell-ILC2 pathway, while in the respiratory tract, they mediate leukotriene-dependent type 2 allergic inflammation. Succinate, a key metabolite, synergizes with CysLTs in the gut to initiate immune defense but exacerbates gut-originated lung injury via the SUCNR1 pathway, suggesting CysLTs’ potential hub role in cross-organ inflammation. Bidirectional gut-brain communication involves immune cell migration, neural transmission, and microbiota metabolite regulation, where psychological stress and gut inflammation mutually disrupt neuroimmune homeostasis. Studies indicate that CysLTs may participate in gut-brain interactions by modulating brain decision-making circuits (e.g. inducing allergen-avoidance behaviors), and their receptor expression in neural nociceptive pathways implies conservation of related mechanisms in humans. (figure was created with by Figdraw)
